Curated chemical-gene interactions, Comparative Toxicogenomics Database
Organism: Bubalus bubalis

The compound results in increased activity of protein:
- PTGS1, PTGS2 (PMID 22592497)

Compound: Buserelin (MeSH D002064)
